ABCB1 (Homo sapiens): relations recorded in PhosphoSitePlus

ABCB1 has its phosphorylation controlled by PRKACA [PMID 7909431, 24275569, 32645325]; PRKCA [PMID 7909431, 18669648, 24275569, 32645325].